Category: Gonadotropin releasing hormone receptors
Organism: Homo sapiens
Source: HGNC, mainclass

Members (2):
GNRHR, GNRHR2